Organism: Homo sapiens

## Subunits
CD9 antigen (CD9, UniProt P21926). Involved in platelet activation and aggregation. Regulates paranodal junction formation. Involved in cell adhesion, cell motility and tumor metastasis. Required for sperm-egg fusion.
Integrin alpha-IIb (ITGA2B, UniProt P08514). Integrin alpha-IIb/beta-3 is a receptor for fibronectin, fibrinogen, plasminogen, prothrombin, thrombospondin and vitronectin. It recognizes the sequence R-G-D in a wide array of ligands. It recognizes the sequence H-H-L-G-G-G-A-K-Q-A-G-D-V in fibrinogen gamma chain. Following activation integrin alpha- IIb/beta-3 brings about platelet/platelet interaction through binding of soluble fibrinogen. This step leads to rapid platelet aggregation which physically plugs ruptured endothelial cell surface
Integrin beta-3 (ITGB3, UniProt P05106)

Enzyme or complex: ITGA2b-ITGB3-CD9 complex